RPS6 (ribosomal protein S6)
Signalling relations curated in SPIKE. Organism: Homo sapiens.

Member of: 40S ribosomal complex (complex); Ribosomal proteins (family)
Upstream: DAPK1 inhibits (-) RPS6 by phosphorylation [Schumacher 2006, PMID 17087515]
Upstream: RPS6KB1 activates (+) RPS6 by phosphorylation [Ferrari 1994, PMID 7705100]
Interacts with: RPS6KA2 [PMID 16810323]; RPS6KB2 [PMID 16810323]; NDRG1 (Y2H) [PMID 17145710]; HSP90AB1 (Y2H) [PMID 16263121, 17145710]; OLFM2 (IP) [PMID 16169070]; MAP3K1 (Y2H) [PMID 14743216, 17145710]; STAU1 (Y2H) [PMID 17145710]; MAP3K14 (Y2H) [PMID 14743216, 17145710]